# Histidyl-tRNA synthetase, cytoplasmic (gene HARS, UniProt Q2KI84, BMDBP01135)

Organism: Bos taurus
Type: enzyme
EC: 6.1.1.21
General function: Translation, ribosomal structure and biogenesis
Specific function: Cytoplasmic histidine--tRNA ligase. Plays a role in axon guidance.

## Pathways
Histidine Metabolism (SMP0087219); Protein Synthesis: Histidine (SMP0119392)

## Associated metabolites
L-Histidine